Type: protein
Organism: Homo sapiens

Targets:
- [this protein] destabilizes WEE1 at Ser123. PMID 16085715
- [this protein] is a component of CyclinA2/[this protein] (complex). PMID 19056339
- [this protein] is a component of CyclinE/[this protein] (complex). PMID 19665013
- [this protein] up-regulates ATRIP by phosphorylation at Ser224. PMID 17638878
- [this protein] up-regulates the activity of BCL2L1 by phosphorylation at Ser73. PMID 27239332
- [this protein] up-regulates BRCA1 by phosphorylation at Ser1497. PMID 19683496, PMID 10550055
- [this protein] up-regulates CCDC6 by phosphorylation at Ser244. PMID 14712216
- [this protein] up-regulates CCNA2 by phosphorylation at Ser154. PMID 10652300
- [this protein] up-regulates the activity of CCNO by phosphorylation at Ser81. PMID 25364462
- [this protein] up-regulates CDC25C by phosphorylation at Ser214; acting in CyclinE/[this protein]. PMID 20530684
- [this protein] up-regulates CDC6 by phosphorylation at Ser106; acting in CyclinA2/[this protein]. PMID 10339564
- [this protein] up-regulates [this protein] by phosphorylation at Thr160. PMID 17361108
- [this protein] up-regulates CDK7 by phosphorylation at Thr170. PMID 11113184
- [this protein] up-regulates CDKN2D by phosphorylation at Ser76, Thr141. PMID 22558186
- [this protein] up-regulates CEBPB by phosphorylation at Thr235; acting in CyclinA2/[this protein]. PMID 22369944, PMID 17601773
- [this protein] up-regulates CHEK1 by phosphorylation at Ser301, Ser286. PMID 21765472
- [this protein] up-regulates COIL by phosphorylation at Ser184; acting in CyclinE/[this protein]. PMID 11102515
- [this protein] up-regulates DLG1 by phosphorylation at Ser158, Ser443. PMID 19066288
- [this protein] up-regulates DNMT1 by phosphorylation at Ser154. PMID 21565170
- [this protein] up-regulates the activity of ELK4 by phosphorylation at Ser387, Thr194. PMID 26028036
- [this protein] up-regulates ESR1 by phosphorylation at Ser106, Ser118, Ser104, Ser294; acting in CyclinA2/[this protein]. PMID 10428798, PMID 23390529
- [this protein] up-regulates the activity of EZH2 by phosphorylation at Thr416. PMID 23241245
- [this protein] up-regulates FOXK2 by phosphorylation at Ser373, Ser428. PMID 20810654
- [this protein] up-regulates the activity of FOXM1 by phosphorylation at Thr611. PMID 15024056
- [this protein] up-regulates the activity of HIRA by phosphorylation at Thr555; acting in CyclinE/[this protein]. PMID 11238922
- [this protein] up-regulates the quantity of ING5 by phosphorylation at Thr152. PMID 25860957
- [this protein] up-regulates the quantity of KLF10 by phosphorylation at Ser206. PMID 25728284
- [this protein] up-regulates the activity of LARP1 by phosphorylation. PMID 34449924
- [this protein] up-regulates the activity of LIG1 by phosphorylation at Ser51, Ser91, Ser76. PMID 12851383
- [this protein] up-regulates the activity of MAP3K11 by phosphorylation at Ser770. PMID 35843311
- [this protein] up-regulates MCM2 by phosphorylation at Ser13. PMID 16446360
- [this protein] up-regulates MCM3 by phosphorylation at Thr722; acting in CyclinE/[this protein]. PMID 21965652
- [this protein] up-regulates the activity of MCM3AP by phosphorylation at Ser508. PMID 11526238
- [this protein] up-regulates the activity of MECOM by phosphorylation at Ser624. PMID 33082307
- [this protein] up-regulates the activity of MYBL2 by phosphorylation at Ser393, Ser452, Thr520, Thr266, Thr515, Thr405, Thr518. PMID 10593981
- [this protein] up-regulates MYBL2 by phosphorylation at Thr494, Ser577, Thr487, Thr444; acting in CyclinA2/[this protein]. PMID 9840932
- [this protein] stabilizes MYC by phosphorylation at Ser62. PMID 35039060
- [this protein] up-regulates the activity of NBN by phosphorylation at Ser432. PMID 22927831
- [this protein] up-regulates the activity of NFYA by phosphorylation at Ser326, Ser320. PMID 12857729
- [this protein] up-regulates NPAT by phosphorylation at Thr1270, Thr1350. PMID 10995387
- [this protein] up-regulates the activity of NR3C1 by phosphorylation at Ser203, Ser211. PMID 9199329
- [this protein] up-regulates ORC2 by phosphorylation at Thr116, Thr226; acting in CyclinA2/[this protein]. PMID 11931757, PMID 22334659
- [this protein] up-regulates the activity of PARP1 by phosphorylation. PMID 22948662
- [this protein] up-regulates PELP1 by phosphorylation at Ser991. PMID 20807815
- [this protein] up-regulates the activity of PLK1 by phosphorylation at Thr210. PMID 33402344
- [this protein] stabilizes POLL by phosphorylation at Thr553. PMID 18688254
- [this protein] up-regulates the activity of POLL by phosphorylation. PMID 16174846
- [this protein] up-regulates PRKAR1A by phosphorylation at Ser83; acting in CyclinE/[this protein]. PMID 16582606
- [this protein] up-regulates RBBP8 by phosphorylation at Thr847. PMID 19202191
- [this protein] up-regulates the activity of RECQL4 by phosphorylation at Ser251. PMID 29229926
- [this protein] up-regulates the activity of RNF138 by phosphorylation at Thr27. PMID 38309501
- [this protein] up-regulates the activity of RNF157 by phosphorylation. PMID 28655764
- [this protein] up-regulates the activity of RNF4 by phosphorylation at Thr112, Thr26. PMID 25948581
- [this protein] up-regulates RRN3 by phosphorylation at Ser44; acting in CyclinE/[this protein]. PMID 15004009
- [this protein] up-regulates the activity of RUNX1 by phosphorylation at Ser249, Thr273, Ser276, Ser266. PMID 16046550
- [this protein] up-regulates SF3B1 by phosphorylation at Thr244, Thr248; acting in CyclinE/[this protein]. PMID 12105215
- [this protein] up-regulates the activity of SIRT1 by phosphorylation at Ser47. PMID 27991597
- [this protein] stabilizes SKP2 by phosphorylation at Ser64. PMID 18239684
- [this protein] up-regulates the activity of SOX2 by phosphorylation at Ser251, Ser37. PMID 26139602
- [this protein] up-regulates the activity of SP1 by phosphorylation at Ser59. PMID 11598016
- [this protein] up-regulates the activity of TOB2 by phosphorylation at Ser254. PMID 32404348
- [this protein] up-regulates the activity of TP53 by phosphorylation at Ser315; acting in CyclinA2/[this protein]. PMID 24173284
- [this protein] stabilizes TTK by phosphorylation at Thr468. PMID 20861309
- [this protein] up-regulates UBE2A by phosphorylation at Ser120. PMID 11953320
- [this protein] up-regulates the activity of UBTF by phosphorylation at Ser389; acting in CyclinE/[this protein]. PMID 11698641
- [this protein] up-regulates the activity of USP37 by phosphorylation at Ser628; acting in CyclinA2/[this protein]. PMID 21596315
- [this protein] destabilizes APP by phosphorylation at Thr743. PMID 30881282
- [this protein] down-regulates ARID4A by phosphorylation at Ser864, Ser1007. PMID 21148318
- [this protein] down-regulates the activity of BARD1 by phosphorylation. PMID 15665273
- [this protein] down-regulates CCNE1 by phosphorylation at Ser399, Thr395, Ser387. PMID 14536078, PMID 19561641
- [this protein] down-regulates the activity of CCP110 by phosphorylation at Ser400, Ser170, Thr194, Ser372, Ser516, Ser366, Thr566, Ser45. PMID 12361598
- [this protein] down-regulates the activity of CDC20 by phosphorylation. PMID 26960431
- [this protein] down-regulates CDC25A by phosphorylation at Ser263. PMID 17110335
- [this protein] down-regulates the activity of CDC6 by phosphorylation at Ser74, Ser54; acting in CyclinA2/[this protein]. PMID 9889196, PMID 10339564
- [this protein] destabilizes CDH1 by phosphorylation at Ser36, Thr40. PMID 23972993
- [this protein] down-regulates the activity of CDH1 by phosphorylation. PMID 23972993
- [this protein] destabilizes CDKN1A by phosphorylation at Ser130. PMID 15964852
- [this protein] down-regulates CDKN1B by phosphorylation at Thr187. PMID 17409098
- [this protein] destabilizes CDX2 by phosphorylation at Ser287, Ser291, Ser283, Ser295. PMID 16027724
- [this protein] down-regulates CROCC by phosphorylation at Ser1460. PMID 22610972
- [this protein] down-regulates FOXO (protein family) by phosphorylation at Ser249. PMID 19188143, PMID 17038621
- [this protein] down-regulates FOXO1 by phosphorylation at Ser249. PMID 17038621
- [this protein] down-regulates FOXO4 by phosphorylation. PMID 19188143
- [this protein] down-regulates the activity of FZR1 by phosphorylation at Ser151, Ser163. PMID 12560341
- [this protein] destabilizes GATA3 by phosphorylation at Thr156. PMID 24820417
- [this protein] down-regulates GRK2 by phosphorylation at Ser670. PMID 20080565
- [this protein] down-regulates HMGA1 by phosphorylation at Ser36. PMID 17960875
- [this protein] down-regulates ID2 by phosphorylation at Ser5; acting in CyclinE/[this protein]. PMID 9029153
- [this protein] down-regulates ID3 by phosphorylation at Ser5. PMID 9372912
- [this protein] down-regulates LIG3 by phosphorylation at Ser210. PMID 17040896
- [this protein] down-regulates the activity of MCM4 by phosphorylation at Thr19, Ser54, Ser32, Thr110; acting in CyclinA2/[this protein]. PMID 12714602
- [this protein] down-regulates MYOD1 by phosphorylation at Ser200; acting in CyclinE/[this protein]. PMID 21902831
- [this protein] down-regulates the activity of NCOR2 by phosphorylation. PMID 18838553
- [this protein] down-regulates the activity of NPM1 by phosphorylation at Thr234; acting in CyclinE/[this protein]. PMID 11278991, PMID 12058066
- [this protein] destabilizes NR1I2 by phosphorylation at Ser350. PMID 35053380
- [this protein] down-regulates PGR by phosphorylation at Ser294. PMID 10655479
- [this protein] down-regulates the activity of PP1 (protein family) by phosphorylation. PMID 12202491
- [this protein] down-regulates the activity of PPP1CA by phosphorylation at Thr320. PMID 12202491
- [this protein] down-regulates PRDX1 by phosphorylation at Thr90. PMID 11986303
- [this protein] down-regulates PTHLH by phosphorylation at Thr121. PMID 10373465
- [this protein] down-regulates the activity of PTPN12 by phosphorylation at Ser19. PMID 28842430
- [this protein] destabilizes PTPN6 by phosphorylation. PMID 18617527
- [this protein] destabilizes RAD51 by phosphorylation. PMID 25927241
- [this protein] down-regulates the activity of RAD54L by phosphorylation at Ser49. PMID 29295984
- [this protein] down-regulates RB1 by phosphorylation at Thr821; acting in CyclinA2/[this protein], CyclinE/[this protein]. PMID 21902831, PMID 9139732
- [this protein] down-regulates RBL2 by phosphorylation at Ser1112. PMID 11157749, PMID 12006580
- [this protein] down-regulates the activity of RUNX1 by phosphorylation at Ser276; acting in CyclinA2/[this protein]. PMID 17015473
- [this protein] down-regulates SIRT2 by phosphorylation at Ser368; acting in CyclinE/[this protein]. PMID 18332217
- [this protein] down-regulates the activity of SMAD2 by phosphorylation at Thr8. PMID 19201832
- [this protein] down-regulates the activity of SMAD3 by phosphorylation at Thr179, Ser213, Thr8. PMID 19114991, PMID 15241418
- [this protein] down-regulates SMAD3 by phosphorylation at Thr8, Ser213. PMID 15241418, PMID 19114991
- [this protein] down-regulates TFCP2 by phosphorylation at Ser309; acting in CyclinE/[this protein]. PMID 19237534
- [this protein] down-regulates TK1 by phosphorylation at Ser13. PMID 12435275, PMID 14697231
- [this protein] down-regulates TP63 by phosphorylation at Ser560, Thr491, Ser477. PMID 18769144
- [this protein] down-regulates the activity of TP73 by phosphorylation at Thr86; acting in CyclinE/[this protein]. PMID 12676926
- [this protein] down-regulates the activity of TPX2 by phosphorylation at Thr72. PMID 25688093
- [this protein] destabilizes UHRF1 by phosphorylation at Ser675. PMID 26727879
- [this protein] down-regulates WEE1 by phosphorylation at Ser123. PMID 16085715
- [this protein] down-regulates ZBTB16 by phosphorylation at Thr282, Ser197. PMID 18246121
- [this protein] down-regulates ZC3HC1 by phosphorylation at Ser395. PMID 17389604
- [this protein] acts, with unknown effect, on ATRIP by phosphorylation at Ser239. PMID 17638878
- [this protein] acts, with unknown effect, on CDK7 by phosphorylation at Ser164. PMID 11113184
- [this protein] acts, with unknown effect, on MYBL2 by phosphorylation at Thr440. PMID 10095772
- [this protein] acts, with unknown effect, on NPM1 by phosphorylation at Ser70. PMID 19933706
- [this protein] acts, with unknown effect, on PGR by phosphorylation at Ser213, Ser676, Ser25, Thr430, Ser554, Ser20. PMID 11110801
- [this protein] acts, with unknown effect, on PTPN2 by phosphorylation at Ser304. PMID 15030318
- [this protein] acts, with unknown effect, on RAD9A by phosphorylation at Ser328; acting in CyclinA2/[this protein]. PMID 23028682
- [this protein] acts, with unknown effect, on RBL2 by phosphorylation at Thr694, Thr417, Ser1044, Thr1097, Ser639, Thr642, Ser1080, Ser662, Ser413, Ser688, Ser952, Ser1068. PMID 11157749
- [this protein] acts, with unknown effect, on RPL12 by phosphorylation at Ser38. PMID 18847512
- [this protein] acts, with unknown effect, on SF3B1 by phosphorylation at Thr313; acting in CyclinE/[this protein]. PMID 12105215
- [this protein] acts, with unknown effect, on SMAD3 by phosphorylation at Ser204, Ser208. PMID 15241418

Regulator: CDK2
Identifier: P24941
Protein name: Cyclin-dependent kinase 2